beta-Pyrazol-1-ylalanine (cpd00855) in ModelSEED biochemistry

formula C6H9N3O2, charge 0, mass 155.0; SMILES [NH3+][C@@H](Cn1cccn1)C(=O)[O-]; InChIKey PIGOPELHGLPKLL-YFKPBYRVSA-N

Synonyms: (2S)-2-ammonio-3-(1H-pyrazol-1-yl)propanoate; (2S)-2-azaniumyl-3-(1H-pyrazol-1-yl)propanoate; 3-(Pyrazol-1-yl)-L-alanine; 3-(pyrazol-1-yl)-L-alanine; beta-(pyrazol-1-yl)-L-alanine

KEGG C01162; MetaCyc CPD-670; ChEBI 57747

Formed in:
- L-Serine + Pyrazole <=> H2O + beta-Pyrazol-1-ylalanine (rxn01711, EC 4.2.1.50)
- Pyrazole + O-Acetyl-L-serine => Acetate + H+ + beta-Pyrazol-1-ylalanine (rxn02248, EC 2.5.1.51)